RHEA:80303: isomeliandiol + acetyl-CoA = 21-O-acetyl-isomeliandiol + CoA

Left side:
- isomeliandiol: CHEBI:231453; formula C30H48O5, charge 0; SMILES CC1(C)O[C@H]1[C@H]1C[C@@H]([C@@H]2CC=C3[C@]4(C)[C@H](O)C[C@H]5C(C)(C)[C@@H](O)CC[C@]5(C)[C@H]4CC[C@]32C)C(O)O1
- acetyl-CoA [acetyl-CoA(4−)]: CHEBI:57288; formula C23H34N7O17P3S, charge -4; SMILES CC(=O)SCCNC(=O)CCNC(=O)[C@H](O)C(C)(C)COP(=O)([O-])OP(=O)([O-])OC[C@H]1O[C@@H](n2cnc3c(N)ncnc32)[C@H](O)[C@@H]1OP(=O)([O-])[O-]
Right side:
- 21-O-acetyl-isomeliandiol: CHEBI:231455; formula C32H50O6, charge 0; SMILES CC(=O)O[C@@H]1O[C@@H]([C@@H]2OC2(C)C)C[C@H]1[C@@H]1CC=C2[C@]3(C)[C@H](O)C[C@H]4C(C)(C)[C@@H](O)CC[C@]4(C)[C@H]3CC[C@]21C
- CoA [coenzyme A(4−)]: CHEBI:57287; formula C21H32N7O16P3S, charge -4; SMILES CC(C)(COP(=O)([O-])OP(=O)([O-])OC[C@H]1O[C@@H](n2cnc3c(N)ncnc32)[C@H](O)[C@@H]1OP(=O)([O-])[O-])[C@@H](O)C(=O)NCCC(=O)NCCS
Reaction SMILES (left to right): [H][C@]12CC[C@]3(C)C(=CC[C@@]3([H])[C@@H]3C[C@H]([C@@H]4OC4(C)C)OC3O)[C@]1(C)[C@H](O)C[C@@]1([H])C(C)(C)[C@@H](O)CC[C@]21C.CC(=O)SCCNC(=O)CCNC(=O)[C@H](O)C(C)(C)COP(=O)([O-])OP(=O)([O-])OC[C@H]1O[C@@H](N2C=NC3=C2N=CN=C3N)[C@H](O)[C@@H]1OP(=O)([O-])[O-]>>[H][C@]12CC[C@]3(C)C(=CC[C@@]3([H])[C@@H]3C[C@H]([C@@H]4OC4(C)C)O[C@H]3OC(C)=O)[C@]1(C)[C@H](O)C[C@@]1([H])C(C)(C)[C@@H](O)CC[C@]21C.CC(C)(COP(=O)([O-])OP(=O)([O-])OC[C@H]1O[C@@H](N2C=NC3=C2N=CN=C3N)[C@H](O)[C@@H]1OP(=O)([O-])[O-])[C@@H](O)C(=O)NCCC(=O)NCCS
Status: approved, chemically balanced.

Enzymes curated in Swiss-Prot (2 proteins, 2 organisms):
- Citrus sinensis (Sweet orange) (Citrus aurantium var. sinensis): L21AT, Limonoid 21-O-acetyltransferse (A0A067EES0; physiological direction left-to-right; experimental; PMID:36701471)
- Melia azedarach (Chinaberry tree): L21AT, Limonoid 21-O-acetyltransferse (P0DXH2; physiological direction left-to-right; experimental; PMID:36701471)

Literature: PMID:36701471
